MNXR122423: RXN-8681.c

Reaction: NADH + H(+) + (-)-matairesinol = NAD(+) + (3R,4R)-3,4-bis(4-hydroxy-3-methoxybenzyl)tetrahydro-2-furanol
Mass and charge balanced.
EC numbers: 1.1.1.-

The same reaction in each source database:
- MetaCyc RXN-8681: (3R,4R)-3,4-bis(4-hydroxy-3-methoxybenzyl)tetrahydro-2-furanol + NAD+ => H+ + (-)-matairesinol + NADH
- ModelSEED rxn25066 (RXN-8681.c): NAD + (-)-lactol = NADH + H+ + Matairesinol
